MNXR164133: reaction in the MetaNetX namespace

Reaction: a reduced flavin (MNXM728238) + O2 (MNXM735438) + ent-cassa-12,15-dien-2-one (MNXM745663) = an oxidized flavin (MNXM729100) + ent-3beta-hydroxycassa-12,15-dien-2-one (MNXM745664) + H2O (WATER)
Not balanced or not checked.
Compounds:
- a reduced flavin (MNXM728238; chebi:62787), C12H11N4O2*, charge 0, SMILES [*]N1C2=CC(C)=C(C)C=C2NC2=C1NC(=O)NC2=O
- O2 (MNXM735438; chebi:15379), O2, charge 0, SMILES O=O
- ent-cassa-12,15-dien-2-one (MNXM745663; chebi:138969), C20H30O, charge 0, SMILES C=CC1=CC[C@@H]2[C@H](CC[C@@H]3C(C)(C)CC(=O)C[C@@]23C)[C@@H]1C
- an oxidized flavin (MNXM729100; chebi:60531), C12H8N4O2*, charge -1, SMILES [*]N1C2=CC(C)=C(C)C=C2N=C2C(=O)[N-]C(=O)N=C21
- ent-3beta-hydroxycassa-12,15-dien-2-one (MNXM745664; chebi:138970), C20H30O2, charge 0, SMILES C=CC1=CC[C@@H]2[C@H](CC[C@@H]3C(C)(C)[C@H](O)C(=O)C[C@@]23C)[C@@H]1C
- H2O (WATER; mnx:WATER), H2O, charge 0, SMILES [H]O[H]

The same reaction in each source database:
- MetaCyc RXN-18942: ent-cassa-12,15-dien-2-one + a reduced [NADPH-hemoprotein reductase] + dioxygen => ent-3beta-hydroxycassa-12,15-dien-2-one + an oxidized [NADPH-hemoprotein reductase] + H2O
